Kinetic measurements of one enzymatic reaction
Bacillus licheniformis: unspecific monooxygenase (EC 1.14.14.1), cypE (Q65GU6). Source: Cloning, expression and characterisation of CYP102A7, a self-sufficient P450 monooxygenase from Bacillus licheniformis (PMID 18483737).
  - forward direction; rate law Michaelis-Menten; recombinant; pH 7.5; concentration(Stearate) 0 to 0.0003 M, kcat 16.18 ± 0.2 s^-1, concentration(unknown compound) 5e-08 to 1.5e-06 M, Km(Stearate) 1.18e-05 ± 4e-07 M, concentration(NADPH) 0.00015 M
Bacillus subtilis: unspecific monooxygenase (EC 1.14.14.1), cypB (O08336). Source: Expression, purification, and characterization of Bacillus subtilis cytochromes P450 CYP102A2 and CYP102A3: flavocytochrome homologues of P450 BM3 from Bacillus megaterium (PMID 15122913).
  - forward direction; rate law Michaelis-Menten; recombinant; pH 7.4, 30 °C; Km(Stearate) 6.85e-05 ± 1.28e-05 M, concentration(NADPH) 0.0002 M, concentration(Stearate) 0 to 0.001 M, concentration(unknown compound) 1e-08 to 1e-07 M, kcat 6.233 ± 0.8117 s^-1, Kd(Stearate) 9.79e-05 ± 5.6e-06 M
Bacillus subtilis: unspecific monooxygenase (EC 1.14.14.1), cypD (O08394). Source: Expression, purification, and characterization of Bacillus subtilis cytochromes P450 CYP102A2 and CYP102A3: flavocytochrome homologues of P450 BM3 from Bacillus megaterium (PMID 15122913).
  - forward direction; rate law Michaelis-Menten; recombinant; pH 7.4, 30 °C; Km(Stearate) 3.88e-05 ± 1.75e-05 M, concentration(Stearate) 0 to 0.001 M, concentration(NADPH) 0.0002 M, concentration(unknown compound) 1e-08 to 1e-07 M, kcat 7.167 ± 1.362 s^-1, Kd(Stearate) 0.000281 ± 0.000115 M

Reaction: H+ + NADPH + O2 + Stearate <-> H2O + NADP+ + Hydroxylated stearic acid (SABIO-RK)